Data on one enzyme class from the literature (BRENDA) (part 3 of 6)
Reaction: ATP + L-proline + tRNAPro = AMP + diphosphate + L-prolyl-tRNAPro

Inhibitors (-) (continued):
- LiCl (concentration required to inhibit ATP-diphosphate exchange by 50%: 0.23 M); Parkinsonia aculeata [Norris 1972]
- LiCl (concentration required to inhibit ATP-diphosphate exchange by 50%: 0.25 M); Delonix regia [Norris 1972]
- LiCl (concentration required to inhibit ATP-diphosphate exchange by 50%: 1.2 M); Beta vulgaris, Phaseolus vulgaris [Norris 1972]
- N-(2,4-difluorophenyl)-N'-[4-(4-fluorophenyl)-1-methyl-3-(trifluoromethyl)-1H-pyrazol-5-yl]urea; Plasmodium falciparum [Hewitt 2017]
- N-(3-fluorophenyl)-N'-[4-(4-fluorophenyl)-1-methyl-3-(trifluoromethyl)-1H-pyrazol-5-yl]urea; Plasmodium falciparum [Hewitt 2017]
- N-(4-fluorophenyl)-N'-[1-methyl-3-(trifluoromethyl)-1H-pyrazol-5-yl]urea; Plasmodium falciparum [Hewitt 2017]
- N-(4-fluorophenyl)-N'-[1-methyl-3-(trifluoromethyl)-4-[3-(trifluoromethyl)phenyl]-1H-pyrazol-5-yl]urea; Plasmodium falciparum [Hewitt 2017]
- N-(4-fluorophenyl)-N'-[4-(4-fluorophenyl)-1-(2-hydroxyethyl)-3-(trifluoromethyl)-1H-pyrazol-5-yl]urea; Plasmodium falciparum [Hewitt 2017]
- N-(4-fluorophenyl)-N'-[4-(4-fluorophenyl)-1-methyl-1H-pyrazol-5-yl]urea; Plasmodium falciparum [Hewitt 2017]
- N-(4-fluorophenyl)-N'-[4-(4-fluorophenyl)-1-methyl-3-(trifluoromethyl)-1H-pyrazol-5-yl]urea; Plasmodium falciparum [Hewitt 2017]
- N-(4-fluorophenyl)-N'-[4-(4-fluorophenyl)-1-methyl-3-[2-(morpholin-4-yl)ethyl]-1H-pyrazol-5-yl]urea; Plasmodium falciparum [Hewitt 2017]
- N-(4-fluorophenyl)-N'-[4-(4-fluorophenyl)-3-(2-hydroxyethyl)-1-methyl-1H-pyrazol-5-yl]urea; Plasmodium falciparum [Hewitt 2017]
- N-(4-fluorophenyl)-N'-[4-(4-fluorophenyl)-3-(trifluoromethyl)-1H-pyrazol-5-yl]urea; Plasmodium falciparum [Hewitt 2017]
- N-(4-fluorophenyl)-N'-[4-[2-(2-hydroxyethyl)phenyl]-1-methyl-3-(trifluoromethyl)-1H-pyrazol-5-yl]urea; Plasmodium falciparum [Hewitt 2017]
- N-(4-fluorophenyl)-N'-[4-[2-(hydroxymethyl)phenyl]-1-methyl-3-(trifluoromethyl)-1H-pyrazol-5-yl]urea; Plasmodium falciparum [Hewitt 2017]
- N-(4-fluorophenyl)-N'-[4-[3-(2-hydroxyethyl)phenyl]-1-methyl-3-(trifluoromethyl)-1H-pyrazol-5-yl]urea; Plasmodium falciparum [Hewitt 2017]
- N-([3-[5-[[(4-fluorophenyl)carbamoyl]amino]-1-methyl-3-(trifluoromethyl)-1H-pyrazol-4-yl]phenyl]methyl)methanesulfonamide; Plasmodium falciparum [Hewitt 2017]
- N-[(4-chlorophenyl)methyl]-3-[(cyclohexanecarbonyl)amino]pyrazine-2-carboxamide; Homo sapiens [Adachi 2017]
- N-[3-(2-cyanoethyl)-4-(4-fluorophenyl)-1-methyl-1H-pyrazol-5-yl]-N'-(4-fluorophenyl)urea; Plasmodium falciparum [Hewitt 2017]
- N-[3-(cyanomethyl)-4-(4-fluorophenyl)-1-methyl-1H-pyrazol-5-yl]-N'-(4-fluorophenyl)urea; Plasmodium falciparum [Hewitt 2017]
- N-[3-[2-(dimethylamino)ethyl]-4-(4-fluorophenyl)-1-methyl-1H-pyrazol-5-yl]-N'-(4-fluorophenyl)urea; Plasmodium falciparum [Hewitt 2017]
- N-[3-cyano-4-(4-fluorophenyl)-1-methyl-1H-pyrazol-5-yl]-N'-(4-fluorophenyl)urea; Plasmodium falciparum [Hewitt 2017]
- N-[4-(3,4-difluorophenyl)-1-methyl-3-(trifluoromethyl)-1H-pyrazol-5-yl]-N'-(4-fluorophenyl)urea; Plasmodium falciparum [Hewitt 2017]
- N-[4-(4-fluorophenyl)-1-methyl-3-(trifluoromethyl)-1H-pyrazol-5-yl]-N'-(4-methoxyphenyl)urea; Plasmodium falciparum [Hewitt 2017]
- N-[4-(4-fluorophenyl)-1-methyl-3-(trifluoromethyl)-1H-pyrazol-5-yl]-N'-[2-(morpholin-4-yl)pyridin-4-yl]urea; Plasmodium falciparum [Hewitt 2017]
- N-[4-bromo-1-methyl-3-(trifluoromethyl)-1H-pyrazol-5-yl]-N'-(4-fluorophenyl)urea; Plasmodium falciparum [Hewitt 2017]
- N-acetyl-L-cysteine (inhibition of Cys-tRNAPro formation); Methanocaldococcus jannaschii [Ambrogelly 2002]
- N-Boc-halofuginone (less than 20% inhibition at 1 mM); Plasmodium falciparum [Hewitt 2017]
- N-ethylglycine (weak); Delonix regia [Norris 1972]
- N-Methyl-L-alanine (weak); Phaseolus vulgaris [Norris 1972]
- N-methylglycine; Phaseolus vulgaris [Norris 1972]
- N-methylglycine (weak); Delonix regia [Norris 1972]
- NaCl (concentration required to inhibit ATP-diphosphate exchange by 50%: 0.27 M); Parkinsonia aculeata [Norris 1972]
- NaCl (concentration required to inhibit ATP-diphosphate exchange by 50%: 0.3 M); Delonix regia [Norris 1972]
- NaCl (concentration required to inhibit ATP-diphosphate exchange by 50%: 1.43 M); Phaseolus vulgaris [Norris 1972]
- NaCl (concentration required to inhibit ATP-diphosphate exchange by 50%: 1.5 M); Beta vulgaris [Norris 1972]
- NH4Cl (concentration required to inhibit ATP-diphosphate exchange by 50%: 0.35 M); Delonix regia [Norris 1972]
- NH4Cl (concentration required to inhibit ATP-diphosphate exchange by 50%: 0.38 M); Parkinsonia aculeata [Norris 1972]
- NH4Cl (concentration required to inhibit ATP-diphosphate exchange by 50%: 1.0 M); Beta vulgaris [Norris 1972]
- NH4Cl (concentration required to inhibit ATP-diphosphate exchange by 50%: 1.1 M); Phaseolus vulgaris [Norris 1972]
- p-chloromercuribenzoate; Phaseolus vulgaris [Peterson 1965]
- p-chloromercuribenzoate (ATP, tRNA, Pro or several analogues of Pro, protect against inhibition. Reactivation by sulfhydryl-reducing reagents, reactivation of Delonix enzyme is markedly temperature-dependent, Phaseolus enzyme is reactivated equally efficiently at all temperatures tested); Delonix regia, Phaseolus vulgaris [Norris 1974]
- proline analogues; Methanocaldococcus jannaschii [Jacquin-Becker 2002]
- prolyl-sulfamoyl-adenylate (i.e. Pro-AMS, intermediate analogue, competitive inhibition); Methanothermobacter thermautotrophicus [Kamtekar 2003]
- Pyrrole; Delonix regia, Phaseolus vulgaris [Norris 1972]
- Pyrrolidine; Delonix regia, Phaseolus vulgaris [Norris 1972]
- TCMDC-124506 (competitive inhibitor); Plasmodium falciparum [Hewitt 2017]
- tetrahydrofebrifugine; Plasmodium falciparum, Toxoplasma gondii [Jain 2015]
- tetrahydrofuran; Delonix regia, Phaseolus vulgaris [Norris 1972]
- Tetrahydrothiophen; Delonix regia, Phaseolus vulgaris [Norris 1972]

Ki:
- 0.0000043-0.000088 mM for 5'-O-[N-(L-alanyl)-sulfamoyl]adenosine (ATP-diphosphate exchange reaction, pH 7.0, 37°C, recombinant wild-type enzyme); Escherichia coli [Hati 2006]
- 0.000025 mM for cysteinyl-sulfamoyl-adenylate (versus L-proline, pH 7.5, 35°C); Methanothermobacter thermautotrophicus [Kamtekar 2003]
- 0.00005 mM for prolyl-sulfamoyl-adenylate (versus L-proline, pH 7.5, 35°C); Methanothermobacter thermautotrophicus [Kamtekar 2003]

IC50:
- 0.000009 mM for halofuginone (at pH 7.4 and 37°C); Plasmodium falciparum [Jain 2015]
- 0.000013 mM for 6-fluoro-febrifugine (at pH 7.4 and 37°C); Plasmodium falciparum [Jain 2015]
- 0.000024 mM for febrifugine (at pH 7.4 and 37°C); Plasmodium falciparum [Jain 2015]
- 0.000352 mM for tetrahydrofebrifugine (at pH 7.4 and 37°C); Plasmodium falciparum [Jain 2015]
- 0.0025 mM for N-(2,4-difluorophenyl)-N'-[4-(4-fluorophenyl)-1-methyl-3-(trifluoromethyl)-1H-pyrazol-5-yl]urea (at pH 7.0 and 37°C); Plasmodium falciparum [Hewitt 2017]
- 0.003 mM for N-(4-fluorophenyl)-N'-[4-(4-fluorophenyl)-1-methyl-3-[2-(morpholin-4-yl)ethyl]-1H-pyrazol-5-yl]urea (at pH 7.0 and 37°C); Plasmodium falciparum [Hewitt 2017]
- 0.004 mM for N-[3-[2-(dimethylamino)ethyl]-4-(4-fluorophenyl)-1-methyl-1H-pyrazol-5-yl]-N'-(4-fluorophenyl)urea (at pH 7.0 and 37°C); Plasmodium falciparum [Hewitt 2017]
- 0.005 mM for N-(4-fluorophenyl)-N'-[4-(4-fluorophenyl)-1-methyl-3-(trifluoromethyl)-1H-pyrazol-5-yl]urea (at pH 7.0 and 37°C); Plasmodium falciparum [Hewitt 2017]
- 0.005 mM for N-[3-cyano-4-(4-fluorophenyl)-1-methyl-1H-pyrazol-5-yl]-N'-(4-fluorophenyl)urea (at pH 7.0 and 37°C); Plasmodium falciparum [Hewitt 2017]
- 0.005 mM for TCMDC-124506 (at pH 7.0 and 37°C); Plasmodium falciparum [Hewitt 2017]
- 0.006 mM for N-[3-(cyanomethyl)-4-(4-fluorophenyl)-1-methyl-1H-pyrazol-5-yl]-N'-(4-fluorophenyl)urea (at pH 7.0 and 37°C); Plasmodium falciparum [Hewitt 2017]
- 0.008 mM for 3-[4-(4-fluorophenyl)-5-[[(4-fluorophenyl)carbamoyl]amino]-1-methyl-1H-pyrazol-3-yl]propanamide (at pH 7.0 and 37°C); Plasmodium falciparum [Hewitt 2017]
- 0.008 mM for N-(3-fluorophenyl)-N'-[4-(4-fluorophenyl)-1-methyl-3-(trifluoromethyl)-1H-pyrazol-5-yl]urea (at pH 7.0 and 37°C); Plasmodium falciparum [Hewitt 2017]
- 0.009 mM for N-[3-(2-cyanoethyl)-4-(4-fluorophenyl)-1-methyl-1H-pyrazol-5-yl]-N'-(4-fluorophenyl)urea (at pH 7.0 and 37°C); Plasmodium falciparum [Hewitt 2017]
- 0.012 mM for 3-[(cyclohexanecarbonyl)amino]-N-(2,3-dihydro-1H-inden-2-yl)pyrazine-2-carboxamide (at pH 7.5 and 25°C); Homo sapiens [Adachi 2017]
- 0.013 mM for N-(4-fluorophenyl)-N'-[4-[3-(2-hydroxyethyl)phenyl]-1-methyl-3-(trifluoromethyl)-1H-pyrazol-5-yl]urea (at pH 7.0 and 37°C); Plasmodium falciparum [Hewitt 2017]
- 0.014 mM for 4-(4-fluorophenyl)-5-[[(4-fluorophenyl)carbamoyl]amino]-1-methyl-1H-pyrazole-3-carboxamide (at pH 7.0 and 37°C); Plasmodium falciparum [Hewitt 2017]
- 0.018 mM for N-(4-fluorophenyl)-N'-[4-(4-fluorophenyl)-3-(2-hydroxyethyl)-1-methyl-1H-pyrazol-5-yl]urea (at pH 7.0 and 37°C); Plasmodium falciparum [Hewitt 2017]
- 0.02 mM for N-(4-fluorophenyl)-N'-[4-[2-(hydroxymethyl)phenyl]-1-methyl-3-(trifluoromethyl)-1H-pyrazol-5-yl]urea (at pH 7.0 and 37°C); Plasmodium falciparum [Hewitt 2017]
- 0.05 mM for 2-[4-(4-fluorophenyl)-5-[[(4-fluorophenyl)carbamoyl]amino]-3-(trifluoromethyl)-1H-pyrazol-1-yl]acetamide (IC50 above 0.05 mM, at pH 7.0 and 37°C); Plasmodium falciparum [Hewitt 2017]
- 0.05 mM for 4-(4-fluorophenyl)-1-methyl-3-(trifluoromethyl)-1H-pyrazol-5-amine (IC50 above 0.05 mM, at pH 7.0 and 37°C); Plasmodium falciparum [Hewitt 2017]
- 0.05 mM for N-(4-fluorophenyl)-N'-[1-methyl-3-(trifluoromethyl)-1H-pyrazol-5-yl]urea (IC50 above 0.05 mM, at pH 7.0 and 37°C); Plasmodium falciparum [Hewitt 2017]
- 0.05 mM for N-(4-fluorophenyl)-N'-[1-methyl-3-(trifluoromethyl)-4-[3-(trifluoromethyl)phenyl]-1H-pyrazol-5-yl]urea (IC50 above 0.05 mM, at pH 7.0 and 37°C); Plasmodium falciparum [Hewitt 2017]
- 0.05 mM for N-(4-fluorophenyl)-N'-[4-(4-fluorophenyl)-1-(2-hydroxyethyl)-3-(trifluoromethyl)-1H-pyrazol-5-yl]urea (IC50 above 0.05 mM, at pH 7.0 and 37°C); Plasmodium falciparum [Hewitt 2017]
- 0.05 mM for N-(4-fluorophenyl)-N'-[4-(4-fluorophenyl)-1-methyl-1H-pyrazol-5-yl]urea (IC50 above 0.05 mM, at pH 7.0 and 37°C); Plasmodium falciparum [Hewitt 2017]
- 0.05 mM for N-(4-fluorophenyl)-N'-[4-(4-fluorophenyl)-3-(trifluoromethyl)-1H-pyrazol-5-yl]urea (IC50 above 0.05 mM, at pH 7.0 and 37°C); Plasmodium falciparum [Hewitt 2017]
- 0.05 mM for N-(4-fluorophenyl)-N'-[4-[2-(2-hydroxyethyl)phenyl]-1-methyl-3-(trifluoromethyl)-1H-pyrazol-5-yl]urea (IC50 above 0.05 mM, at pH 7.0 and 37°C); Plasmodium falciparum [Hewitt 2017]
- 0.05 mM for N-([3-[5-[[(4-fluorophenyl)carbamoyl]amino]-1-methyl-3-(trifluoromethyl)-1H-pyrazol-4-yl]phenyl]methyl)methanesulfonamide (IC50 above 0.05 mM, at pH 7.0 and 37°C); Plasmodium falciparum [Hewitt 2017]
- 0.05 mM for N-[4-(3,4-difluorophenyl)-1-methyl-3-(trifluoromethyl)-1H-pyrazol-5-yl]-N'-(4-fluorophenyl)urea (IC50 above 0.05 mM, at pH 7.0 and 37°C); Plasmodium falciparum [Hewitt 2017]
- 0.05 mM for N-[4-(4-fluorophenyl)-1-methyl-3-(trifluoromethyl)-1H-pyrazol-5-yl]-N'-(4-methoxyphenyl)urea (IC50 above 0.05 mM, at pH 7.0 and 37°C); Plasmodium falciparum [Hewitt 2017]
- 0.05 mM for N-[4-(4-fluorophenyl)-1-methyl-3-(trifluoromethyl)-1H-pyrazol-5-yl]-N'-[2-(morpholin-4-yl)pyridin-4-yl]urea (IC50 above 0.05 mM, at pH 7.0 and 37°C); Plasmodium falciparum [Hewitt 2017]
- 0.05 mM for N-[4-bromo-1-methyl-3-(trifluoromethyl)-1H-pyrazol-5-yl]-N'-(4-fluorophenyl)urea (IC50 above 0.05 mM, at pH 7.0 and 37°C); Plasmodium falciparum [Hewitt 2017]
- 0.1 mM for azetidine-2-carboxylic acid (isozyme ProRS-Org, at pH 7.2 and 30°C); Arabidopsis thaliana [Lee 2016b]
- 0.11 mM for 3-(3,3-dimethylbutanamido)-N-[(naphthalen-1-yl)methyl]pyrazine-2-carboxamide (at pH 7.5 and 25°C); Homo sapiens [Adachi 2017]
- 0.25 mM for N-[(4-chlorophenyl)methyl]-3-[(cyclohexanecarbonyl)amino]pyrazine-2-carboxamide (at pH 7.5 and 25°C); Homo sapiens [Adachi 2017]

KM:
- ProRS and leucyl-tRNA synthetase, LeuRS, interaction kinetics; Methanothermobacter thermautotrophicus [Praetorius-Ibba 2007]
- single turnover and burst kinetics, steady-state kinetics, recombinant His-tagged enzyme, overview; Deinococcus radiodurans [Zhang 2006]
- wild-type and mutant enzyme kinetics; Escherichia coli [Burke 2008]
- 0.00003 mM for tRNAPro (pH 7.0, 37°C); Methanocaldococcus jannaschii [Lipman 2002a]
- 0.000131 mM for tRNAPro (pH 7.0, 37°C, recombinant mutant EcDELTAINS Gly12Ser4, aminoacylation); Escherichia coli [Hati 2006]
- 0.0014 mM for tRNAPro (presence of bovine serum albumine and leucyl-tRNA synthetase, 50°C, pH 7.5); Methanothermobacter thermautotrophicus [Praetorius-Ibba 2005]
- 0.002 mM for tRNAPro (pH 7.0, 55°C, C-terminal deletion mutant); Methanocaldococcus jannaschii [Ambrogelly 2005]
- 0.0022 mM for tRNAPro (pH 7.0, 55°C, wild-type); Methanocaldococcus jannaschii [Ambrogelly 2005]
- 0.0022 mM for tRNAPro (presence of leucyl-tRNA synthetase, 50°C, pH 7.5); Methanothermobacter thermautotrophicus [Praetorius-Ibba 2005]
- 0.0024 mM for tRNAPro (presence of bovine serum albumine, 50°C, pH 7.5); Methanothermobacter thermautotrophicus [Praetorius-Ibba 2005]
- 0.0041 mM for tRNAPro (50°C, pH 7.5); Methanothermobacter thermautotrophicus [Praetorius-Ibba 2005]
- 0.0046 mM for L-proline (pH 7.0, 37°C); Methanococcus maripaludis [Stathopoulos 2001b]
- 0.01 mM for L-cysteine (recombinant enzyme, pH 7.2, 37°C); Acetoanaerobium sticklandii, Deinococcus radiodurans [Ahel 2002]
- 0.012 mM for L-proline (60°C, pH not specified in the publication, ATP-diphosphate exchange assay); Methanocaldococcus jannaschii [Beuning 2001]
- 0.01414 mM for tRNAPro (pH 7.0, 37°C, recombinant wild-type enzyme, aminoacylation); Escherichia coli [Hati 2006]
- 0.02 mM for L-cysteine (recombinant enzyme, pH 7.2, 60°C); Thermus thermophilus [Ahel 2002]
- 0.022 mM for L-cysteine (aminoacylation reaction, recombinant wild-type enzyme, pH 7.0, 70°C); Methanocaldococcus jannaschii [Stathopoulos 2001a]
- 0.027 mM for L-proline (aminoacylation reaction, recombinant wild-type enzyme, pH 7.0, 70°C); Methanocaldococcus jannaschii [Stathopoulos 2001a]
- 0.03 mM for L-cysteine (recombinant enzyme, pH 7.2, 37°C); Saccharomyces cerevisiae [Ahel 2002]
- 0.049 mM for ATP (aminoacylation reaction with L-proline, recombinant wild-type enzyme, pH 7.0, 70°C); Methanocaldococcus jannaschii [Stathopoulos 2001a]
- 0.05 mM for L-cysteine (ATP-diphosphate exchange, pH 7.5, 35°C); Methanothermobacter thermautotrophicus [Kamtekar 2003]
- 0.05 mM for L-cysteine (recombinant enzyme, pH 7.2, 60°C); Methanothermobacter thermautotrophicus, Aquifex aeolicus [Ahel 2002]
- 0.05 mM for L-proline (recombinant enzyme, pH 7.2, 37°C); Acetoanaerobium sticklandii [Ahel 2002]
- 0.06 mM for ATP (aminoacylation reaction with L-cysteine, recombinant wild-type enzyme, pH 7.0, 70°C); Methanocaldococcus jannaschii [Stathopoulos 2001a]
- 0.06 mM for L-proline (isozyme ProRS-Cyt, at pH 7.2 and 30°C); Arabidopsis thaliana [Lee 2016b]
- 0.06 mM for L-proline (recombinant enzyme, pH 7.2, 60°C); Aquifex aeolicus [Ahel 2002]
- 0.061 mM for L-proline (presence of bovine serum albumine and leucyl-tRNA synthetase, 50°C, pH 7.5); Methanothermobacter thermautotrophicus [Praetorius-Ibba 2005]
- 0.067 mM for L-proline (ATP-diphosphate exchange reaction, pH 7.5, 35°C); Methanothermobacter thermautotrophicus [Kamtekar 2003]
- 0.067 mM for L-proline (presence of bovine serum albumine, 50°C, pH 7.5); Methanothermobacter thermautotrophicus [Praetorius-Ibba 2005]
- 0.0745 mM for L-cysteine (pH 7.0, 37°C); Methanococcus maripaludis [Stathopoulos 2001b]
- 0.08 mM for L-proline (recombinant enzyme, pH 7.2, 37°C); Cytophaga hutchinsonii [Ahel 2002]
- 0.09 mM for L-cysteine (ATP-diphosphate exchange reaction, pH 7.5, 35°C); Methanocaldococcus jannaschii [Kamtekar 2003]
- 0.09 mM for L-cysteine (recombinant enzyme, pH 7.2, 60°C); Methanocaldococcus jannaschii [Ahel 2002]
- 0.1 mM for L-proline (isozyme ProRS-Org, at pH 7.2 and 30°C); Arabidopsis thaliana [Lee 2016b]
- 0.11 mM for L-proline (recombinant enzyme, pH 7.2, 37°C); Saccharomyces cerevisiae [Ahel 2002]
- 0.12 mM for Pro; Escherichia coli [Norton 1964]
- 0.137 mM for L-Pro (ATP-diphosphate exchange); Phaseolus vulgaris [Norris 1972]
- 0.14 mM for L-proline (recombinant enzyme, pH 7.2, 37°C); Magnetospirillum magnetotacticum, Novosphingobium aromaticivorans [Ahel 2002]
- 0.15 mM for L-proline (pH 7.5, 37°C, mutant K279A); Escherichia coli [Splan 2008]
- 0.15 mM for L-proline (recombinant enzyme, pH 7.2, 60°C); Thermus thermophilus [Ahel 2002]
- 0.16 mM for L-proline (recombinant enzyme, pH 7.2, 37°C); Deinococcus radiodurans [Ahel 2002]
- 0.17 mM for L-cysteine (recombinant enzyme, pH 7.2, 37°C); Escherichia coli, Rhodopseudomonas palustris [Ahel 2002]
- 0.17 mM for L-proline (recombinant enzyme, pH 7.2, 37°C); Borreliella burgdorferi [Ahel 2002]
- 0.18 mM for L-cysteine (recombinant enzyme, pH 7.2, 37°C); Borreliella burgdorferi [Ahel 2002]
- 0.18 mM for L-proline (37°C); Homo sapiens [Beuning 2001]
- 0.18 mM for L-proline (wild type enzyme, at pH 7.5 and 22°C); Escherichia coli [Bartholow 2014]
- 0.18 mM for L-proline (wild type enzyme, in 50 mM HEPES (pH 7.5), 20 mM KCl, 25 mM MgCl2, at 37°C); Escherichia coli [Johnson 2013]
- 0.182 mM for L-Pro (ATP-diphosphate exchange); Delonix regia [Norris 1972]
- 0.19 mM for L-cysteine (recombinant enzyme, pH 7.2, 37°C); Cytophaga hutchinsonii [Ahel 2002]
- 0.19 mM for L-proline (mutant enzyme K297E/E303K, at pH 7.5 and 22°C); Escherichia coli [Bartholow 2014]
- 0.199 mM for L-proline (mutant enzyme E303D, at pH 7.5 and 22°C); Escherichia coli [Bartholow 2014]
- 0.2 mM for L-cysteine (recombinant enzyme, pH 7.2, 37°C); Novosphingobium aromaticivorans [Ahel 2002]
- 0.216 mM for L-proline (mutant enzyme E303A, at pH 7.5 and 22°C); Escherichia coli [Bartholow 2014]
- 0.22 mM for L-proline (mutant enzyme H302A, in 50 mM HEPES (pH 7.5), 20 mM KCl, 25 mM MgCl2, at 37°C); Escherichia coli [Johnson 2013]
- 0.22 mM for L-proline (mutant enzyme K297E, at pH 7.5 and 22°C); Escherichia coli [Bartholow 2014]
- 0.228 mM for L-proline (wild type enzyme, at pH 7.0 and 22°C); Escherichia coli [Sanford 2012]
- 0.25 mM for L-proline (37°C); Escherichia coli [Beuning 2001]
- 0.25 mM for L-proline (pH 7.0, 37°C, recombinant wild-type enzyme, amino acid activation); Escherichia coli [Hati 2006]
- 0.26 mM for L-cysteine (recombinant enzyme, pH 7.2, 37°C); Magnetospirillum magnetotacticum [Ahel 2002]
- 0.26 mM for L-proline (recombinant enzyme, pH 7.2, 60°C); Methanothermobacter thermautotrophicus [Ahel 2002]
- 0.28 mM for 3,4-dehydro-DL-proline (ATP-diphosphate exchange); Phaseolus vulgaris [Norris 1972]
- 0.28 mM for L-proline (recombinant enzyme, pH 7.2, 37°C); Rhodopseudomonas palustris [Ahel 2002]
- 0.28 mM for L-proline (recombinant enzyme, pH 7.2, 60°C); Methanocaldococcus jannaschii [Ahel 2002]
- 0.285 mM for L-proline (ATP-diphosphate exchange reaction, pH 7.5, 35°C); Methanocaldococcus jannaschii [Kamtekar 2003]
- 0.29 mM for L-Pro (ATP-diphosphate exchange); Ranunculus bulbosus [Norris 1972]
- 0.29 mM for L-proline (recombinant enzyme, pH 7.2, 37°C); Escherichia coli [Ahel 2002]
- 0.3 mM for L-proline (mutant enzyme E303K, at pH 7.5 and 22°C); Escherichia coli [Bartholow 2014]
- 0.3 mM for L-proline (mutant enzyme G412A, in 50 mM HEPES (pH 7.5), 20 mM KCl, 25 mM MgCl2, at 37°C); Escherichia coli [Johnson 2013]
- 0.3 mM for Pro (wild-type); Escherichia coli [Stehlin 1997]
- 0.33 mM for L-proline (mutant enzyme D198A, in 50 mM HEPES (pH 7.5), 20 mM KCl, 25 mM MgCl2, at 37°C); Escherichia coli [Johnson 2013]
- 0.364 mM for 3,4-dehydro-DL-proline (ATP-diphosphate exchange); Ranunculus bulbosus [Norris 1972]
- 0.4 mM for Pro (ATP-diphosphate exchange); Rattus norvegicus [Busiello 1980]
- 0.427 mM for L-proline (mutant enzyme G217A, at pH 7.0 and 22°C); Escherichia coli [Sanford 2012]
- 0.43 mM for L-Pro (ATP-diphosphate exchange); Parkinsonia aculeata [Norris 1972]
- 0.45 mM for L-Pro (ATP-diphosphate exchange); Beta vulgaris, Convallaria majalis [Norris 1972]
- 0.45 mM for L-proline (mutant enzyme N305A, in 50 mM HEPES (pH 7.5), 20 mM KCl, 25 mM MgCl2, at 37°C); Escherichia coli [Johnson 2013]
- 0.5 mM for 3,4-dehydro-DL-proline (ATP-diphosphate exchange); Beta vulgaris [Norris 1972]
- 0.6 mM for ATP; Escherichia coli [Norton 1964]
- 0.62 mM for L-proline (mutant enzyme H302A/G412A, in 50 mM HEPES (pH 7.5), 20 mM KCl, 25 mM MgCl2, at 37°C); Escherichia coli [Johnson 2013]
- 0.625 mM for L-Pro (ATP-diphosphate exchange); Hemerocallis fulva [Norris 1972]
- 0.74 mM for 3,4-dehydro-DL-proline (ATP-diphosphate exchange); Hemerocallis fulva [Norris 1972]
- 0.76 mM for L-proline (mutant enzyme F415A, in 50 mM HEPES (pH 7.5), 20 mM KCl, 25 mM MgCl2, at 37°C); Escherichia coli [Johnson 2013]
- 0.78 mM for 3,4-dehydro-DL-proline (ATP-diphosphate exchange); Delonix regia [Norris 1972]
- 0.8 mM for Pro (3-thiaproline, , ATP-diphosphate exchange); Escherichia coli [Busiello 1980]
- 1.03 mM for L-proline (mutant enzyme E234A, in 50 mM HEPES (pH 7.5), 20 mM KCl, 25 mM MgCl2, at 37°C); Escherichia coli [Johnson 2013]
- 1.4 mM for 3-thiaproline (3,4-dehydro-DL-proline, , ATP-diphosphate exchange); Convallaria majalis [Norris 1972]
- 1.4 mM for 3-thiaproline (ATP-diphosphate exchange); Rattus norvegicus [Busiello 1980]
- 1.43 mM for L-azetidine-2-carboxylic acid (ATP-diphosphate exchange); Phaseolus vulgaris [Norris 1972]
- 1.7 mM for Pro (mutant C443A); Escherichia coli [Stehlin 1997]
- 100 mM for N-methylglycine (ATP-diphosphate exchange); Hemerocallis fulva [Norris 1972]
- 12.5 mM for gamma-thiaproline (ATP-diphosphate exchange); Rattus norvegicus [Busiello 1980]
- 1360 mM for L-alanine (mutant enzyme E218A, at pH 7.0 and 22°C); Escherichia coli [Sanford 2012]
- 140 mM for L-alanine (37°C); Escherichia coli [Beuning 2001]
- 140 mM for L-alanine (pH 7.0, 37°C, recombinant wild-type enzyme, amino acid activation); Escherichia coli [Hati 2006]
- 140 mM for N-methylglycine (ATP-diphosphate exchange); Ranunculus bulbosus [Norris 1972]
- 2 mM for L-azetidine-2-carboxylic acid (ATP-diphosphate exchange); Ranunculus bulbosus [Norris 1972]
- 2-3 mM for cis(exo)-3,4-Methano-L-proline (ATP-diphosphate exchange); Convallaria majalis [Norris 1972]
- 2-37 mM for trans-4-hydroxyproline (pH 7.0, 37°C, recombinant wild-type enzyme, amino acid activation); Escherichia coli [Hati 2006]
- 2.2 mM for 3,4-dehydro-DL-proline (ATP-diphosphate exchange); Beta vulgaris [Norris 1972]
- 2.2 mM for 3,4-dehydro-DL-proline (ATP-diphosphate exchange, L-azetidine-2-carboxylic acid); Parkinsonia aculeata [Norris 1972]
- 2.4 mM for Pro (mutant C443G); Escherichia coli [Stehlin 1997]
- 20 mM for thiazolidine-4-carboxylic acid (ATP-diphosphate exchange); Phaseolus vulgaris [Norris 1972]
- 20-50 mM for L-thiazolidine-4-carboxylic acid (ATP-diphosphate exchange); Delonix regia [Norris 1972]
- 3.1 mM for Pro (mutant C443S); Escherichia coli [Stehlin 1997]
- 3.4 mM for L-proline (mutant enzyme E218A, at pH 7.0 and 22°C); Escherichia coli [Sanford 2012]
- 3.4 mM for L-proline (mutant enzyme E218A, in 50 mM HEPES (pH 7.5), 20 mM KCl, 25 mM MgCl2, at 37°C); Escherichia coli [Johnson 2013]
- 300 mM for N-methylglycine (approximate value, , ATP-diphosphate exchange); Delonix regia [Norris 1972]
- 31 mM for L-proline (pH 7.5, 37°C, mutant K279A); Escherichia coli [Splan 2008]
- 4.6 mM for cis(exo)-3,4-Methano-L-proline (ATP-diphosphate exchange); Delonix regia [Norris 1972]
- 45 mM for N-methylglycine (ATP-diphosphate exchange); Parkinsonia aculeata [Norris 1972]
- 454 mM for L-alanine (mutant enzyme G217A, at pH 7.0 and 22°C); Escherichia coli [Sanford 2012]
- 5.3 mM for L-azetidine-2-carboxylic acid (ATP-diphosphate exchange); Hemerocallis fulva [Norris 1972]
- 50 mM for L-proline (pH 7.0, 37°C, recombinant mutant EcDELTAINS Gly12Ser4, amino acid activation); Escherichia coli [Hati 2006]
- 53 mM for cis-4-hydroxyproline (pH 7.0, 37°C, recombinant mutant EcDELTAINS Gly12Ser4, amino acid activation); Escherichia coli [Hati 2006]
- 55 mM for 2-selenaproline (ATP-diphosphate exchange); Bos taurus [Walker 1983]
- 55 mM for cis-4-hydroxyproline (pH 7.0, 37°C, recombinant wild-type enzyme, amino acid activation); Escherichia coli [Hati 2006]
- 6.25 mM for 2-selenaproline (ATP-diphosphate exchange); Rattus norvegicus [Busiello 1980]
- 66 mM for 4-thiaproline (ATP-diphosphate exchange); Escherichia coli [Busiello 1980]
- 67 mM for N-methylglycine (ATP-diphosphate exchange); Phaseolus vulgaris [Norris 1972]
- 68 mM for N-Methyl-L-alanine (ATP-diphosphate exchange); Phaseolus vulgaris [Norris 1972]
- 685 mM for L-alanine (wild type enzyme, at pH 7.0 and 22°C); Escherichia coli [Sanford 2012]
- 7.1 mM for cis(exo)-3,4-Methano-L-proline (ATP-diphosphate exchange); Parkinsonia aculeata [Norris 1972]
- 79 mM for L-alanine (37°C); Homo sapiens [Beuning 2001]

kcat:
- the rate of AMP formation of K279A ProRS in the presence of alanine is 0.034 s-1, which is at least 20 times faster than the rate of nonenzymatic hydrolysis; Escherichia coli [Splan 2008]
- 0.003 s-1 for L-cysteine (recombinant enzyme, pH 7.2, 37°C); Saccharomyces cerevisiae [Ahel 2002]
- 0.0091 s-1 for tRNAPro (pH 7.0, 37°C, recombinant mutant EcDELTAINS Gly12Ser4, aminoacylation); Escherichia coli [Hati 2006]
- 0.014 s-1 for L-cysteine (recombinant enzyme, pH 7.2, 37°C); Deinococcus radiodurans [Ahel 2002]
- 0.02 s-1 for L-cysteine (aminoacylation reaction, recombinant wild-type enzyme, pH 7.0, 70°C); Methanocaldococcus jannaschii [Stathopoulos 2001a]
- 0.02 s-1 for L-cysteine (recombinant enzyme, pH 7.2, 60°C); Methanothermobacter thermautotrophicus [Ahel 2002]
- 0.022 s-1 for L-cysteine (recombinant enzyme, pH 7.2, 37°C); Escherichia coli [Ahel 2002]
- 0.024 s-1 for L-proline (pH 7.5, 37°C, mutant K279A); Escherichia coli [Splan 2008]
- 0.025 s-1 for L-cysteine (recombinant enzyme, pH 7.2, 37°C); Rhodopseudomonas palustris [Ahel 2002]
- 0.04 s-1 for L-cysteine (recombinant enzyme, pH 7.2, 60°C); Thermus thermophilus [Ahel 2002]
- 0.056 s-1 for cis-4-hydroxyproline (pH 7.0, 37°C, recombinant mutant EcDELTAINS Gly12Ser4, amino acid activation); Escherichia coli [Hati 2006]
- 0.065 s-1 for L-cysteine (recombinant enzyme, pH 7.2, 37°C); Novosphingobium aromaticivorans [Ahel 2002]
- 0.083 s-1 for L-cysteine (recombinant enzyme, pH 7.2, 37°C); Cytophaga hutchinsonii [Ahel 2002]
- 0.09 s-1 for L-cysteine (recombinant enzyme, pH 7.2, 60°C); Aquifex aeolicus [Ahel 2002]
- 0.09 s-1 for L-proline (aminoacylation reaction, recombinant wild-type enzyme, pH 7.0, 70°C); Methanocaldococcus jannaschii [Stathopoulos 2001a]
- 0.11 s-1 for L-alanine (37°C); Homo sapiens [Beuning 2001]
- 0.11 s-1 for L-cysteine (recombinant enzyme, pH 7.2, 37°C); Magnetospirillum magnetotacticum [Ahel 2002]
- 0.12 s-1 for L-cysteine (recombinant enzyme, pH 7.2, 37°C); Borreliella burgdorferi [Ahel 2002]
- 0.131 s-1 for L-proline (mutant enzyme F415A, in 50 mM HEPES (pH 7.5), 20 mM KCl, 25 mM MgCl2, at 37°C); Escherichia coli [Johnson 2013]
- 0.19 s-1 for L-cysteine (recombinant enzyme, pH 7.2, 60°C); Methanocaldococcus jannaschii [Ahel 2002]
- 0.23 s-1 for L-proline (pH 7.5, 37°C, mutant K279A); Escherichia coli [Splan 2008]
- 0.239 s-1 for tRNAPro (pH 7.0, 37°C, recombinant wild-type enzyme, aminoacylation); Escherichia coli [Hati 2006]
- 0.39 s-1 for L-cysteine (recombinant enzyme, pH 7.2, 37°C); Acetoanaerobium sticklandii [Ahel 2002]
- 0.4 s-1 for tRNAPro (pH 7.0, 55°C, C-terminal deletion mutant); Methanocaldococcus jannaschii [Ambrogelly 2005]
- 0.58 s-1 for tRNAPro (pH 7.0, 37°C); Methanocaldococcus jannaschii [Lipman 2002a]
- 0.61 s-1 for L-proline (mutant enzyme N305A, in 50 mM HEPES (pH 7.5), 20 mM KCl, 25 mM MgCl2, at 37°C); Escherichia coli [Johnson 2013]
- 0.8 s-1 for L-cysteine (pH 7.0, 37°C); Methanococcus maripaludis [Stathopoulos 2001b]
- 0.9 s-1 for L-proline (pH 7.0, 37°C); Methanococcus maripaludis [Stathopoulos 2001b]
- 1.6 s-1 for tRNAPro (pH 7.0, 55°C, wild-type); Methanocaldococcus jannaschii [Ambrogelly 2005]
- 1.7 s-1 for L-alanine (37°C); Escherichia coli [Beuning 2001]
- 1.7 s-1 for L-alanine (pH 7.0, 37°C, recombinant wild-type enzyme, amino acid activation); Escherichia coli [Hati 2006]
- 1.8 s-1 for tRNAPro (50°C, pH 7.5); Methanothermobacter thermautotrophicus [Praetorius-Ibba 2005]
- 1.8 s-1 for tRNAPro (steady-state); Deinococcus radiodurans [Zhang 2006]
- 10.7 s-1 for L-proline (mutant enzyme H302A/G412A, in 50 mM HEPES (pH 7.5), 20 mM KCl, 25 mM MgCl2, at 37°C); Escherichia coli [Johnson 2013]
- 10.8 s-1 for tRNAPro (single turnover of the transfer step); Deinococcus radiodurans [Zhang 2006]
- 12 s-1 for L-proline (pH 7.0, 37°C, recombinant mutant EcDELTAINS Gly12Ser4, amino acid activation); Escherichia coli [Hati 2006]
- 12.6 s-1 for L-proline (wild type enzyme, at pH 7.5 and 22°C); Escherichia coli [Bartholow 2014]
- 12.6 s-1 for L-proline (wild type enzyme, in 50 mM HEPES (pH 7.5), 20 mM KCl, 25 mM MgCl2, at 37°C); Escherichia coli [Johnson 2013]
- 12.7 s-1 for L-proline (wild type enzyme, at pH 7.0 and 22°C); Escherichia coli [Sanford 2012]
- 12.8 s-1 for L-proline (mutant enzyme G412A, in 50 mM HEPES (pH 7.5), 20 mM KCl, 25 mM MgCl2, at 37°C); Escherichia coli [Johnson 2013]
- 13.2 s-1 for L-proline (isozyme ProRS-Org, at pH 7.2 and 30°C); Arabidopsis thaliana [Lee 2016b]
- 14 s-1 for L-proline (recombinant enzyme, pH 7.2, 37°C); Escherichia coli, Rhodopseudomonas palustris [Ahel 2002]
- 15 s-1 for ATP (mutant C443G, ATP-diphosphate exchange); Escherichia coli [Stehlin 1997]
- 15 s-1 for L-proline (recombinant enzyme, pH 7.2, 60°C); Aquifex aeolicus [Ahel 2002]
- 15 s-1 for trans-4-hydroxyproline (pH 7.0, 37°C, recombinant wild-type enzyme, amino acid activation); Escherichia coli [Hati 2006]
- 19 s-1 for L-proline (recombinant enzyme, pH 7.2, 37°C); Cytophaga hutchinsonii [Ahel 2002]
- 2.18 s-1 for L-alanine (mutant enzyme G217A, at pH 7.0 and 22°C); Escherichia coli [Sanford 2012]
- 2.9 s-1 for tRNAPro (presence of bovine serum albumine, 50°C, pH 7.5); Methanothermobacter thermautotrophicus [Praetorius-Ibba 2005]
- 21 s-1 for cis-4-hydroxyproline (pH 7.0, 37°C, recombinant wild-type enzyme, amino acid activation); Escherichia coli [Hati 2006]
- 210 s-1 for L-proline (60°C, pH not specified in the publication, ATP-diphosphate exchange assay); Methanocaldococcus jannaschii [Beuning 2001]
- 26 s-1 for L-proline (recombinant enzyme, pH 7.2, 37°C); Novosphingobium aromaticivorans [Ahel 2002]
- 28 s-1 for ATP (mutant C443A, ATP-diphosphate exchange); Escherichia coli [Stehlin 1997]
- 3.26 s-1 for L-alanine (mutant enzyme E218A, at pH 7.0 and 22°C); Escherichia coli [Sanford 2012]
- 3.37 s-1 for L-proline (mutant enzyme G217A, at pH 7.0 and 22°C); Escherichia coli [Sanford 2012]
- 3.4 s-1 for L-proline (recombinant enzyme, pH 7.2, 60°C); Methanothermobacter thermautotrophicus [Ahel 2002]
- 3.52 s-1 for L-alanine (wild type enzyme, at pH 7.0 and 22°C); Escherichia coli [Sanford 2012]
- 3.7 s-1 for ATP (mutant C443S, ATP-diphosphate exchange); Escherichia coli [Stehlin 1997]
- 32 s-1 for L-proline (recombinant enzyme, pH 7.2, 37°C); Deinococcus radiodurans [Ahel 2002]
- 34 s-1 for L-proline (recombinant enzyme, pH 7.2, 37°C); Borreliella burgdorferi [Ahel 2002]
- 35 s-1 for L-proline (recombinant enzyme, pH 7.2, 37°C); Magnetospirillum magnetotacticum [Ahel 2002]

Enzyme: EC 6.1.1.15: proline-tRNA ligase.

References:
[Walker 1983] Walker, E.J.; Treacy, G.B.; Jeffrey, P.D. Molecular weights of mitochondrial and cytoplasmic aminoacyl-tRNA synthetases of beef liver and their complexes (1983), Biochemistry, 22, 1934-1941.
[Stehlin 1997] Stehlin, C.; Heacock, D.H.; Liu, H.; Musier-Forsyth, K. Chemical modification and site-directed mutagenesis of the single cysteine in motif 3 of class II Escherichia coli prolyl-tRNA synthetase (1997), Biochemistry, 36, 2932-2938.
[Busiello 1980] Busiello, V.; Di Girolamo, M.; Cini, C.; De Marco, C. beta-Selenaproline as competitive inhibitor of proline activation (1980), Biochim. Biophys. Acta, 606, 347-352.
[Norris 1974] Norris, R.D.; Fowden, L. Cold-lability of prolyl-tRNA synthetase from higher plants (1974), Phytochemistry, 13, 1677-1687.
[Norris 1972] Norris, R.D.; Fowden, L. Substrate discrimination by prolyl-tRNA synthetase from various higher plants (1972), Phytochemistry, 11, 2921-2935.
[Norton 1964] Norton, S.J. Purification and properties of the prolyl RNA synthetase of Escherichia coli (1964), Arch. Biochem. Biophys., 106, 147-152.
[Peterson 1965] Peterson, P.J.; Fowden, L. Purification, properties and comparative specificities of the enzyme prolyl-transfer ribonucleic acid synthetase from Phaseolus aureus and Polygonatum multiflorum (1965), Biochem. J., 97, 112-124.
[Stathopoulos 2001a] Stathopoulos, C.; Jacquin-Becker, C.; Becker, H.D.; Li, T.; Ambrogelly, A.; Longman, R.; Soll, D. Methanococcus jannaschii prolyl-cysteinyl-tRNA synthetase possesses overlapping amino acid binding sites (2001), Biochemistry, 40, 46-52.
[Jacquin-Becker 2002] Jacquin-Becker, C.; Ahel, I.; Ambrogelly, A.; Ruan, B.; Soll, D.; Stathopoulos, C. Cysteinyl-tRNA formation and prolyl-tRNA synthetase (2002), FEBS Lett., 514, 34-36.
[Beuning 2001] Beuning, P.J.; Musier-Forsyth, K. Species-specific differences in amino acid editing by class II prolyl-tRNA synthetase (2001), J. Biol. Chem., 276, 30779-30785.
[Ahel 2002] Ahel, I.; Stathopoulos, C.; Ambrogelly, A.; Sauerwald, A.; Toogood, H.; Hartsch, T.; Soll, D. Cysteine activation is an inherent in vitro property of prolyl-tRNA synthetases (2002), J. Biol. Chem., 277, 34743-34748.
[Ambrogelly 2002] Ambrogelly, A.; Ahel, I.; Polycarpo, C.; Bunjun-Srihari, S.; Krett, B.; Jacquin-Becker, C.; Ruan, B.; Kohrer, C.; Stathopoulos, C.; RajBhandary, U.L.; Soll, D. Methanocaldococcus jannaschii prolyl-tRNA synthetase charges tRNA(Pro) with cysteine (2002), J. Biol. Chem., 277, 34749-34754.
[Kamtekar 2003] Kamtekar, S.; Kennedy, W.D.; Wang, J.; Stathopoulos, C.; Soll, D.; Steitz, T.A. The structural basis of cysteine aminoacylation of tRNAPro by prolyl-tRNA synthetases (2003), Proc. Natl. Acad. Sci. USA, 100, 1673-1678.
[Stathopoulos 2001b] Stathopoulos, C.; Kim, W.; Li, T.; Anderson, I.; Deutsch, B.; Palioura, S.; Whitman, W.; Soll, D. Cysteinyl-tRNA synthetase is not essential for viability of the archaeon Methanococcus maripaludis (2001), Proc. Natl. Acad. Sci. USA, 98, 14292-14297.
[Ambrogelly 2005] Ambrogelly, A.; Kamtekar, S.; Stathopoulos, C.; Kennedy, D.; Soll, D. Asymmetric behavior of archaeal prolyl-tRNA synthetase (2005), FEBS Lett., 579, 6017-6022.
[Praetorius-Ibba 2005] Praetorius-Ibba, M.; Rogers, T.E.; Samson, R.; Kelman, Z.; Ibba, M. Association between Archaeal prolyl- and leucyl-tRNA synthetases enhances tRNA(Pro) aminoacylation (2005), J. Biol. Chem., 280, 26099-26104.
[Hati 2006] Hati, S.; Ziervogel, B.; Sternjohn, J.; Wong, F.C.; Nagan, M.C.; Rosen, A.E.; Siliciano, P.G.; Chihade, J.W.; Musier-Forsyth, K. Pre-transfer editing by class II prolyl-tRNA synthetase: role of aminoacylation active site in 'selective release' of noncognate amino acids (2006), J. Biol. Chem., 281, 27862-27872.
[Praetorius-Ibba 2007] Praetorius-Ibba, M.; Hausmann, C.D.; Paras, M.; Rogers, T.E.; Ibba, M. Functional association between three archaeal aminoacyl-tRNA synthetases (2007), J. Biol. Chem., 282, 3680-3687.
[Zhang 2006] Zhang, C.M.; Perona, J.J.; Ryu, K.; Francklyn, C.; Hou, Y.M. Distinct kinetic mechanisms of the two classes of aminoacyl-tRNA synthetases (2006), J. Mol. Biol., 361, 300-311.
[Burke 2008] Burke, B.; An, S.; Musier-Forsyth, K. Functional guanine-arginine interaction between tRNAPro and prolyl-tRNA synthetase that couples binding and catalysis (2008), Biochim. Biophys. Acta, 1784, 1222-1225.
[Splan 2008] Splan, K.E.; Ignatov, M.E.; Musier-Forsyth, K. Transfer RNA modulates the editing mechanism used by class II prolyl-tRNA synthetase (2008), J. Biol. Chem., 283, 7128-7134.
[Sanford 2012] Sanford, B.; Cao, B.; Johnson, J.M.; Zimmerman, K.; Strom, A.M.; Mueller, R.M.; Bhattacharyya, S.; Musier-Forsyth, K.; Hati, S. Role of coupled dynamics in the catalytic activity of prokaryotic-like prolyl-tRNA synthetases (2012), Biochemistry, 51, 2146-2156.
[Johnson 2013] Johnson, J.M.; Sanford, B.L.; Strom, A.M.; Tadayon, S.N.; Lehman, B.P.; Zirbes, A.M.; Bhattacharyya, S.; Musier-Forsyth, K.; Hati, S. Multiple pathways promote dynamical coupling between catalytic domains in Escherichia coli prolyl-tRNA synthetase (2013), Biochemistry, 52, 4399-4412.
[Bartholow 2014] Bartholow, T.G.; Sanford, B.L.; Cao, B.; Schmit, H.L.; Johnson, J.M.; Meitzner, J.; Bhattacharyya, S.; Musier-Forsyth, K.; Hati, S. Strictly conserved lysine of prolyl-tRNA synthetase editing domain facilitates binding and positioning of misacylated tRNAPro (2014), Biochemistry, 53, 1059-1068.
[Lipman 2002a] Lipman, R.S.; Wang, J.; Sowers, K.R.; Hou, Y.M. Prevention of mis-aminoacylation of a dual-specificity aminoacyl-tRNA synthetase (2002), J. Mol. Biol., 315, 943-999.
[Hewitt 2017] Hewitt, S.N.; Dranow, D.M.; Horst, B.G.; Abendroth, J.A.; Forte, B.; Hallyburton, I.; Jansen, C.; Baragana, B.; Choi, R.; Rivas, K.L.; Hulverson, M.A.; Dumais, M.; Edwards, T.E.; Lorimer, D.D.; Fairlamb, A.H.; Gray, D.W.; Read, K.D.; Lehane, A.M.; Kirk, K.; Myler, P.J.; Wernimont, A.; Walpole, C.; Stacy, R.; Bar, B.a.r.r. Biochemical and Structural characterization of selective allosteric inhibitors of the Plasmodium falciparum drug target, prolyl-tRNA-synthetase (2017), ACS Infect. Dis., 3, 34-44 .
[Adachi 2017] Adachi, R.; Okada, K.; Skene, R.; Ogawa, K.; Miwa, M.; Tsuchinaga, K.; Ohkubo, S.; Henta, T.; Kawamoto, T. Discovery of a novel prolyl-tRNA synthetase inhibitor and elucidation of its binding mode to the ATP site in complex with L-proline (2017), Biochem. Biophys. Res. Commun., 488, 393-399 .
[Lee 2016b] Lee, J.; Joshi, N.; Pasini, R.; Dobson, R.C.; Allison, J.; Leustek, T. Inhibition of Arabidopsis growth by the allelopathic compound azetidine-2-carboxylate is due to the low amino acid specificity of cytosolic prolyl-tRNA synthetase (2016), Plant J., 88, 236-246 .
[Jain 2015] Jain, V.; Yogavel, M.; Oshima, Y.; Kikuchi, H.; Touquet, B.; Hakimi, M.A.; Sharma, A. Structure of prolyl-tRNA synthetase-halofuginone complex provides basis for development of drugs against malaria and toxoplasmosis (2015), Structure, 23, 819-829 .